MNXR111689: 4-fluorobenzoate,NADH:oxygen oxidoreductase (1,2-hydroxylating)

Reaction: NADH (MNXM10) + H(+) (MNXM1) + 4-fluorobenzoic acid (MNXM6107) + O2 (MNXM735438) = 4-Fluorocyclohexadiene-cis,cis-1,2-diol-1-carboxylate (MNXM6879) + NAD(+) (MNXM8)
Mass and charge balanced.
Compounds:
- NADH (MNXM10; chebi:57945), C21H27N7O14P2, charge -2, SMILES NC(=O)C1=CN([C@@H]2O[C@H](COP(=O)([O-])OP(=O)([O-])OC[C@H]3O[C@@H](N4C=NC5=C4N=CN=C5N)[C@H](O)[C@@H]3O)[C@@H](O)[C@H]2O)C=CC1
- H(+) (MNXM1; mnx:PROTON), H, charge 1, SMILES [H+]
- 4-fluorobenzoic acid (MNXM6107; chebi:20364), C7H5FO2, charge 0, SMILES O=C(O)C1=CC=C(F)C=C1
- O2 (MNXM735438; chebi:15379), O2, charge 0, SMILES O=O
- 4-Fluorocyclohexadiene-cis,cis-1,2-diol-1-carboxylate (MNXM6879; chebi:80522), C7H7FO4, charge 0, SMILES O=C(O)[C@@]1(O)C=CC(F)=C[C@@H]1O
- NAD(+) (MNXM8; chebi:57540), C21H26N7O14P2, charge -1, SMILES NC(=O)C1=CC=C[N+]([C@@H]2O[C@H](COP(=O)([O-])OP(=O)([O-])OC[C@H]3O[C@@H](N4C=NC5=C4N=CN=C5N)[C@H](O)[C@@H]3O)[C@@H](O)[C@H]2O)=C1
EC numbers: 1.14.12.10 (benzoate 1,2-dioxygenase)

The same reaction in each source database:
- KEGG R08110 (4-fluorobenzoate,NADH:oxygen oxidoreductase (1,2-hydroxylating)): 4-Fluorobenzoate + NADH + H+ + Oxygen <=> 4-Fluorocyclohexadiene-cis,cis-1,2-diol-1-carboxylate + NAD+
- ModelSEED rxn07898 (4-fluorobenzoate,NADH:oxygen oxidoreductase (1,2-hydroxylating); R08110): NADH + O2 + H+ + 4-Fluorobenzoate = NAD + 4-Fluorocyclohexadiene-cis,cis-1,2-diol-1-carboxylate
